L-isoleucine biosynthesis in Bacillus cereus (strain G9842)

Class: Amino-acid biosynthesis

Sub-pathway: L-isoleucine from 2-oxobutanoate
Step 3 of 4: Dihydroxy-acid dehydratase, gene ilvD (BCG9842_B3488), UniProt B7IS44, EC 4.2.1.9
  (2R)-2,3-dihydroxy-3-methylbutanoate => 3-methyl-2-oxobutanoate + H2O [RHEA:24809]
  (2R,3R)-2,3-dihydroxy-3-methylpentanoate => (S)-3-methyl-2-oxopentanoate + H2O [RHEA:27694]
  Cofactors: [2Fe-2S] cluster, Mg(2+)
  Evidence for the pathway: by sequence model
